sivelestat
Mus musculus, Comparative Toxicogenomics Database, MeSH C069195

Sivelestat results in decreased activity of protein:
- Elane (PMID 19088179)
